Pathway figure: Extracellular Vesicles—A New Potential Player in the Immunology of Renal Cell Carcinoma
Paper: Extracellular Vesicles—A New Potential Player in the Immunology of Renal Cell Carcinoma. Marcin Kleibert, et al. J Pers Med. 2022 May;12(5):772. PMC9144962, F1
Possible Homo sapiens genes, matched automatically to the figure's text: CA9, MIR210, HLA-G, STAT3, FAS, CASP8, CASP3, CD70, CD27, SMAD2, SMAD3, SMAD4
Possible Mus musculus genes, matched automatically to the figure's text: Mir210, Stat3, Fas, Fasl, Casp8, Casp3, Cd70, Cd27, Smad2, Smad3, Smad4

Caption: The role of EVs in immune escape of RCC; (?)—potential immunosuppressive mechanism not confirmed in the context of RCC-derived EVs but described in other cancer types. RCC cancer cells secrete small EVs (sEV) through the endocytic pathway or large EVs (lEVs) by membrane blebbing (1.). EVs inhibit T-cell proliferation and induce apoptosis by delivering FasL, cause T-cell exhaustion and apoptosis through CD70, and inhibit T-cell function by creating an acidic microenvironment through the enzyme CA9 and through the delivery of CD147 or PD-L1. EV-associated miR-23a represses through the transcription factor BLIMP-1, CD8+ T lymphocyte cytotoxicity, and effector cell differentiation (2.). EVs block monocyte differentiation and maturation by delivery of HLA-G. (3.). EVs induce the suppressive activity of MDSCs by Hsp70-related p-Stat3 activation EV-delivered miR-210 up- regulates MDSC suppressor function by increasing arginase activity and NO production (4.). EVs cause dysfunction of NK cells by delivery of TGF-B1, which induces the TGF-β/SMAD pathway. EV-associated miR-23a suppresses NK function by blocking the expression of CD107a and EV-delivered miR-183 binds and represses DAP12, an important signal adaptor required for proper NK cytotoxic activity (5.). Hypoxia induces overexpression of miR-210 in RCC cancer cells, which downregulates PTPN1, HOXA1, and TP53I11 genes and decreases susceptibility to cytotoxic T-cell lysis (6.). Created with BioRender. Abbreviations: BLIMP-1-B lymphocyte-induced maturation protein-1; CA-9—Cancer antigen 9; Casp—caspase; CD—Cluster of differentiation; CO2—carbon dioxide; EVs—extracellular vesicles; FAS—Fas Cell Surface Death Receptor; FasL—Fas Cell Surface Death Receptor Ligand; H+—hydrogen ion; HCO3—bicarbonate anion; HLA—human leukocyte antigen; H2O—water; HSP—heat shock protein; JAK—Janus-activated kinases; lEVs—large extracellular vesicles; MDSC—Myeloid-derived suppressor cell; miR—microRNA; MVB—Multivesicular body; NK—natural killers; PD-1—Programmed cell death protein 1; PD-L1—Programmed cell death protein ligand 1; RCC—renal cell carcinoma; sEVs—small extracellular vesicles; SMAD—Suppressor of Mothers against Decapentaplegic; STAT—Signal transducers and activators of transcription; TGF-β—Transforming Growth Factor- β.
